GABA (cpd00281) in ModelSEED biochemistry

formula C4H9NO2, charge 0, mass 103.0; SMILES [NH3+]CCCC(=O)[O-]; InChIKey BTCSSZJGUNDROE-UHFFFAOYSA-N

Synonyms: 4-Aminobutanoate; 4-Aminobutanoic acid; 4-Aminobutylate; 4-Aminobutyrate; 4-Aminobutyric acid; 4-NH2-but; 4-NH3-but; 4-amino-n-butyric acid

KEGG C00334; MetaCyc 4-AMINO-BUTYRATE; ChEBI 59888; BiGG 4abut

Formed in:
- L-Glutamate + H+ => CO2 + GABA (rxn00194, EC 4.1.1.15)
- H2O + NADP + 4-Aminobutanal => NADPH + 2 H+ + GABA (rxn01459, EC 1.2.1.3)
- H2O + 4-Acetamidobutanoate => Acetate + GABA (rxn01460, EC 3.5.1.63)
- H2O + 4-Guanidinobutanoate => Urea + GABA (rxn01462, EC 3.5.3.7)
- H2O + Homocarnosine <=> L-Histidine + GABA (rxn01464, EC 3.4.13.18, 3.4.13.20)
- H2O + NAD + 4-Aminobutanal => NADH + 2 H+ + GABA (rxn01851, EC 1.2.1.-, 1.2.1.19)
- H2O + gamma-Glutamyl-GABA => L-Glutamate + GABA (rxn05128, EC 3.5.1.94)
- H+ [outside] + GABA [outside] <=> H+ [inside] + GABA [inside] (rxn05564)
- GABA [inside] <=> GABA [outside] (rxn08028)
- L-Glutamate [outside] + GABA [inside] <=> L-Glutamate [inside] + GABA [outside] (rxn08628)
- Glycine + H+ + L-Cysteine + ribose-5-phosphate + O-Acetyl-L-homoserine => 3 H2O + CO2 + NH3 + Pyruvate + Acetate + GABA + 4-Methyl-5--2-phosphoethyl-thiazole (rxn09630)
- Glycine + H+ + L-Cysteine + D-Xylulose5-phosphate + O-Acetyl-L-homoserine => 3 H2O + CO2 + NH3 + Pyruvate + Acetate + GABA + 4-Methyl-5--2-phosphoethyl-thiazole (rxn09631)
- H+ [outside] + GABA [third compartment] <=> H+ [inside] + GABA [inside] (rxn12377)
- 2 H2O + NAD + 1-Pyrroline => NADH + H+ + GABA (rxn13788, EC 1.2.1.19)
- H2O [inside] + ATP [inside] + GABA [outside] => ADP [inside] + Phosphate [inside] + H+ [inside] + GABA [inside] (rxn13794)
- H2O + O2 + 4-Methylaminobutyrate => H2O2 + Formaldehyde + GABA (rxn23355, EC 1.5.3.-, 1.5.3.19)
- H2O + N(2)-(4-aminobutanoyl)-L-lysine <=> L-Lysine + GABA (rxn54693)
- H2O + N(2)-(4-aminobutanoyl)-L-ornithine <=> Ornithine + GABA (rxn54694)
- H2O + N(2)-(4-aminobutanoyl)-L-arginine <=> L-Arginine + GABA (rxn54695)
- Cl- [outside] + GABA [outside] + 2 Na+ [outside] <=> Cl- [inside] + GABA [inside] + 2 Na+ [inside] (rxn56975)
- Cl- [outside] + GABA [outside] + 3 Na+ [outside] <=> Cl- [inside] + GABA [inside] + 3 Na+ [inside] (rxn56981)
- H2O + 4-Aminobutanoyl-CoA => CoA + H+ + GABA (rxn57608)
Consumed in:
- 2-Oxoglutarate + GABA <=> L-Glutamate + 4-Oxobutanoate (rxn01204, EC 2.6.1.19)
- L-Arginine + GABA <=> Ornithine + 4-Guanidinobutanoate (rxn01461, EC 2.1.4.1)
- ATP + L-Histidine + GABA <=> PPi + AMP + H+ + Homocarnosine (rxn01463, EC 6.3.2.11)
- ATP + L-Histidine + GABA <=> ADP + Phosphate + H+ + Homocarnosine (rxn21501, EC 6.3.2.11)
- Glyoxalate + GABA <=> Glycine + 4-Oxobutanoate (rxn23587, EC 2.6.1.-, 2.6.1.96)
- Pyruvate + GABA <=> L-Alanine + 4-Oxobutanoate (rxn24212, EC 2.6.1.-, 2.6.1.19)
- GABA + Vanillin <=> 4-Oxobutanoate + Vanillylamine (rxn39901)
- H2O + O2 + GABA => NH3 + H2O2 + 4-Oxobutanoate (rxn55018)